Compound: Guanylylpyridinol
KEGG compound C23057
Also called: [4-(5'-Guanylyloxy)-6-hydroxy-3,5-dimethylpyridin-2-yl]acetate

## Reactions
GTP + 6-Carboxymethyl-3,5-dimethyl-4-hydroxypyridin-2-ol <=> Guanylylpyridinol + Diphosphate (R13518, EC 2.7.7.109)
ATP + Guanylylpyridinol <=> Guanylylpyridinol adenylate + Diphosphate (R13520, EC 2.7.7.110)
